Left side:
- (2S)-2-aminobutan-1-ol [(2S)-2-aminobutan-1-ol(1+)]: CHEBI:195442; formula C4H12NO, charge 1; SMILES CC[C@H]([NH3+])CO
- NAD(+) [NAD(1−)]: CHEBI:57540; formula C21H26N7O14P2, charge -1; SMILES NC(=O)c1ccc[n+]([C@@H]2O[C@H](COP(=O)([O-])OP(=O)([O-])OC[C@H]3O[C@@H](n4cnc5c(N)ncnc54)[C@H](O)[C@@H]3O)[C@@H](O)[C@H]2O)c1
- H2O [water]: CHEBI:15377; formula H2O, charge 0; SMILES O
Right side:
- 1-hydroxy-2-butanone [1-hydroxybutan-2-one]: CHEBI:88390; formula C4H8O2, charge 0; SMILES CCC(=O)CO
- NH4(+) [ammonium]: CHEBI:28938; formula H4N, charge 1; SMILES [NH4+]
- NADH [NADH(2−)]: CHEBI:57945; formula C21H27N7O14P2, charge -2; SMILES NC(=O)C1=CN([C@@H]2O[C@H](COP(=O)([O-])OP(=O)([O-])OC[C@H]3O[C@@H](n4cnc5c(N)ncnc54)[C@H](O)[C@@H]3O)[C@@H](O)[C@H]2O)C=CC1
- H(+) [hydron]: CHEBI:15378; formula H, charge 1; SMILES [H+]
Reaction SMILES (left to right): CC[C@H]([NH3+])CO.NC(=O)C1=CC=C[N+]([C@@H]2O[C@H](COP(=O)([O-])OP(=O)([O-])OC[C@H]3O[C@@H](N4C=NC5=C4N=CN=C5N)[C@H](O)[C@@H]3O)[C@@H](O)[C@H]2O)=C1.[H]O[H]>>CCC(=O)CO.[H][N+]([H])([H])[H].NC(=O)C1=CN([C@@H]2O[C@H](COP(=O)([O-])OP(=O)([O-])OC[C@H]3O[C@@H](N4C=NC5=C4N=CN=C5N)[C@H](O)[C@@H]3O)[C@@H](O)[C@H]2O)C=CC1.[H+]
Status: approved, chemically balanced.

Enzymes curated in Swiss-Prot (1 proteins, 1 organisms):
- Streptomyces virginiae (Streptomyces cinnamonensis): ADK75_29445, Amine dehydrogenase (A0A0L8M630; experimental)

These participants make up RHEA:76799: (2S)-2-aminobutan-1-ol + NAD(+) + H2O = 1-hydroxy-2-butanone + NH4(+) + NADH + H(+)
Comment: Published in: Itoh, N., Yachi, C. and Kudome, T. Determining a novel NAD+-dependent amine dehydrogenase with a broad substrate range from Streptomyces virginiae IFO 12827: purification and characterization. Journal of Molecular Catalysis B: Enzymatic 10 (2000) 281–290. DOI:10.1016/S1381-1177(00)00111-9
